Candidate Homo sapiens genes, from OCR of the figure and alias matching: AIMP2, SLC9A1, PRKCB, CRK, MAPK14, MAPK1, GRAP2, AHSA1, POLDIP2, MAPK11, MAPK12, MAPK13, NFE2L2, HMOX1

Caption: Schematic representation of the signaling pathway mediated by NHE1. Activation of NHE1 leads to HO-1 up-regulation-dependent p38/MAPK pathway activated by phosphorylation of PKC-β to protect cells against apoptosis.
Paper: Induction of Heme Oxygenase-1 by Na+-H+ Exchanger 1 Protein Plays a Crucial Role in Imatinib-resistant Chronic Myeloid Leukemia Cells. Dan Ma, et al. J Biol Chem. 2015 May 15;290(20):12558-12571. PMC4432277, F8
Pathway figure: Schematic representation of the signaling pathway mediated by NHE1
